Organism: Mammalia
Source: CORUM 5.0

Subunits:
MAPK1
MAPK3
PDGFRB
S1PR1

Complex: MAPK1-MAPK3-PDGFRB-S1PR1 complex